Equation: chloride + O2 = chlorite
Participants:
- chloride: CHEBI:17996; formula Cl, charge -1; SMILES [Cl-]
- O2 [dioxygen]: CHEBI:15379; formula O2, charge 0; SMILES O=O
- chlorite: CHEBI:17441; formula ClO2, charge -1; SMILES [O-][Cl+][O-]
Reaction SMILES (left to right): [Cl-].O=O>>O=Cl[O-]
Status: approved, chemically balanced.

Enzymes curated in Swiss-Prot (2 proteins, 2 organisms):
- Dechloromonas aromatica (strain RCB): Daro_2580 (Q47CX0; experimental; PMID:18422344, PMID:18840691)
- Ideonella dechloratans: cld (Q9F437; experimental; PMID:11472023)

Literature: PMID:20600954, PMID:11472023, PMID:8929278, PMID:18840691, PMID:18422344

Enzyme classification: EC 1.13.11.49, chlorite O2-lyase
Gene Ontology function: GO:0050587 chlorite O2-lyase activity
Cross-references: MetaCyc 1.13.11.49-RXN; KEGG R05721
Rhea entry RHEA:21404.
